FAA2 (Long-chain-fatty-acid--CoA ligase 2, P39518), Saccharomyces cerevisiae S288c
============================================================

Lipid metabolism enzyme curated in SwissLipids (SLP:000001032). Curated reactions: 14.

- ATP + CoA + tetradecanoate => AMP + diphosphate + tetradecanoyl-CoA [RHEA:33620]
- CoA + ATP + hexadecanoate => hexadecanoyl-CoA + diphosphate + AMP [RHEA:30752]
- ATP + (9Z)-octadecenoate + CoA => (9Z)-octadecenoyl-CoA + diphosphate + AMP [RHEA:33608]
- ATP + CoA + (9Z)-hexadecenoate => diphosphate + (9Z)-hexadecenoyl-CoA + AMP [RHEA:33648]
- (9Z)-tetradecenoate + ATP + CoA => diphosphate + AMP + (9Z)-tetradecenoyl-CoA [RHEA:33644]
- ATP + CoA + (9Z,12Z)-octadecadienoate => AMP + diphosphate + (9Z,12Z)-octadecadienoyl-CoA [RHEA:33652]
- dodecanoate + ATP + CoA => dodecanoyl-CoA + diphosphate + AMP [RHEA:33624]
- decanoate + ATP + CoA => decanoyl-CoA + diphosphate + AMP [RHEA:33628]
- octanoate + ATP + CoA => octanoyl-CoA + diphosphate + AMP [RHEA:33632]
- CoA + pentadecanoate + ATP => pentadecanoyl-CoA + AMP + diphosphate [RHEA:44077]
- ATP + undecanoate + CoA => undecanoyl-CoA + AMP + diphosphate [RHEA:44081]
- CoA + heptadecanoate + ATP => heptadecanoyl-CoA + AMP + diphosphate [RHEA:44085]
- ATP + CoA + heptanoate => heptanoyl-CoA + diphosphate + AMP [RHEA:44089]
- nonadecanoate + ATP + CoA => AMP + diphosphate + nonadecanoyl-CoA [RHEA:44093]